Putative E3 ubiquitin-protein ligase SH3RF1 (gene SH3RF1, UniProt Q7Z6J0, HMDBP08579, locus 4q32.3); also called Plenty of SH3s, Protein POSH, RING finger protein 142, SH3 domain-containing RING finger protein 1, SH3 multiple domains protein 2

Organism: Homo sapiens
EC: 2.3.2.27
Location: Cytoplasm; Cytoplasm; perinuclear region; Golgi apparatus; Cell projection; lamellipodium; trans-Golgi network
General function: Involved in protein binding
Specific function: Might act as an E3 ubiquitin-protein ligase, or as part of E3 complex, which accepts ubiquitin from specific E2 ubiquitin- conjugating enzymes such as UBE2D1 or UBE2N and then transfers it to substrates. In the absence of an external substrate, it can catalyze self-ubiquitination
Domains: SH3_1 (PF00018), zf-C3HC4 (PF00097)

Associated metabolites
Guanosine triphosphate

Gene Ontology
Function: cation binding; ion binding; protein binding; zinc ion binding; transition metal ion binding; metal ion binding; binding

References
PMID 14702039, PMID 15489334, PMID 10819331, PMID 12514131, PMID 14504284, PMID 15659549, PMID 16230351, PMID 16571722, PMID 17535800, PMID 17420289